3-fluorobenzoic acid
Homo sapiens, Comparative Toxicogenomics Database, MeSH C022895

Interactions in context:
- ALB protein binds to and affects the transport of 3-fluorobenzoic acid (PMID 8831264)
